Organism: Homo sapiens

## Subunits
Prolactin (PRL, UniProt P01236). Prolactin acts primarily on the mammary gland by promoting lactation.
Prolactin receptor (PRLR, UniProt P16471). This is a receptor for the anterior pituitary hormone prolactin (PRL). Acts as a prosurvival factor for spermatozoa by inhibiting sperm capacitation through suppression of SRC kinase activation and stimulation of AKT. Isoform 4 is unable to transduce prolactin signaling. Isoform 6 is unable to transduce prolactin signaling.

Enzyme or complex: Prolactin (PRL) - PRL receptor (PRLR) complex